candicinolide (cpd33169) in ModelSEED biochemistry

formula C53H75NO12, charge 0, mass 918.175; SMILES CC1C=CC=CC=CC=CC=CC=CC=CC(O)CC2OC(O)(CC(O)CC(O)CCCC(=O)CCCC(=O)CC(=O)OC1C(C)CC(C)C(O)CC(=O)c1ccc(N)cc1)CC(O)C2C; InChIKey VZYPUEFMSNXJKB-FHYPROHVSA-N

MetaCyc CPD-17193

Formed in:
- 28 NADPH + 47 H+ + 15 Malonyl-CoA + PABA -CoA => 16 H2O + 28 NADP + 20 CoA + 15 CO2 + candicinolide (rxn40496)
Consumed in:
- O2 + 2 H+ + 2 Reduced-ferredoxins + candicinolide <=> H2O + 2 Oxidized-ferredoxins + 18-hydroxy candicinolide (rxn40850)
- 3 O2 + 5 H+ + 6 Reduced-ferredoxins + candicinolide <=> 4 H2O + 6 Oxidized-ferredoxins + 18-carboxy candicinolide (rxn46047)